Pathway figure: Organization of the TOL network of the TOL plasmid pWW0 of P
Paper: Transcription factor levels enable metabolic diversification of single cells of environmental bacteria. Raúl Guantes, et al. ISME J. 2016 May;10(5):1122-1133. PMC5029220, F1

Caption: Organization of the TOL network of the TOL plasmid pWW0 of P. putida mt-2. The TOL pathway encoded by plasmid pWW0 consists of two different operons: the upper operon, the products of which transform m-xylene into 3-methylbenzoate, and the lower operon that produces enzymes for further metabolism of this compound into TCA cycle intermediates. XylR and XylS are the transcriptional regulators that control expression of either operon. The master regulatory gene xylR is encoded in a location adjacent to the end of the meta operon and is expressed from the Pr promoter. XylR is produced in an inactive form (Ri) that, in the presence of the pathway substrate (m-xylene) changes to an active form (Ra). Ra then activates both Pu and Ps, triggering expression of the upper pathway and XylS, respectively. At the same time, Ra acts as repressor of its transcription, thereby decreasing its own expression. The part of the network under study is highlighted in colour, the rest is faded. Operons and regulatory elements not to scale.
